MNXR99274: Beta oxidation of long chain fatty acid

Reaction: decanoyl-CoA + NADH + acetyl-CoA + H(+) + H2O2 = dodecanoyl-CoA + CoA + O2 + NAD(+) + H2O
Mass and charge balanced.
Compounds:
- decanoyl-CoA (MNXM1092836; chebi:61430), C31H50N7O17P3S, charge -4, SMILES CCCCCCCCCC(=O)SCCNC(=O)CCNC(=O)[C@H](O)C(C)(C)COP(=O)([O-])OP(=O)([O-])OC[C@H]1O[C@@H](N2C=NC3=C2N=CN=C3N)[C@H](O)[C@@H]1OP(=O)([O-])[O-]
- NADH (MNXM10; chebi:57945), C21H27N7O14P2, charge -2, SMILES NC(=O)C1=CN([C@@H]2O[C@H](COP(=O)([O-])OP(=O)([O-])OC[C@H]3O[C@@H](N4C=NC5=C4N=CN=C5N)[C@H](O)[C@@H]3O)[C@@H](O)[C@H]2O)C=CC1
- acetyl-CoA (MNXM1104266; chebi:57288), C23H34N7O17P3S, charge -4, SMILES CC(=O)SCCNC(=O)CCNC(=O)[C@H](O)C(C)(C)COP(=O)([O-])OP(=O)([O-])OC[C@H]1O[C@@H](N2C=NC3=C2N=CN=C3N)[C@H](O)[C@@H]1OP(=O)([O-])[O-]
- H(+) (MNXM1; mnx:PROTON), H, charge 1, SMILES [H+]
- H2O2 (MNXM732620; chebi:16240), H2O2, charge 0, SMILES [H]OO[H]
- dodecanoyl-CoA (MNXM1092909; chebi:57375), C33H54N7O17P3S, charge -4, SMILES CCCCCCCCCCCC(=O)SCCNC(=O)CCNC(=O)[C@H](O)C(C)(C)COP(=O)([O-])OP(=O)([O-])OC[C@H]1O[C@@H](N2C=NC3=C2N=CN=C3N)[C@H](O)[C@@H]1OP(=O)([O-])[O-]
- CoA (MNXM727276; chebi:57287), C21H32N7O16P3S, charge -4, SMILES CC(C)(COP(=O)([O-])OP(=O)([O-])OC[C@H]1O[C@@H](N2C=NC3=C2N=CN=C3N)[C@H](O)[C@@H]1OP(=O)([O-])[O-])[C@@H](O)C(=O)NCCC(=O)NCCS
- O2 (MNXM735438; chebi:15379), O2, charge 0, SMILES O=O
- NAD(+) (MNXM8; chebi:57540), C21H26N7O14P2, charge -1, SMILES NC(=O)C1=CC=C[N+]([C@@H]2O[C@H](COP(=O)([O-])OP(=O)([O-])OC[C@H]3O[C@@H](N4C=NC5=C4N=CN=C5N)[C@H](O)[C@@H]3O)[C@@H](O)[C@H]2O)=C1
- H2O (WATER; mnx:WATER), H2O, charge 0, SMILES [H]O[H]

The same reaction in each source database:
- BiGG FAOXC120100x (Beta oxidation of long chain fatty acid): Acetyl-CoA + Decanoyl-CoA (n-C10:0CoA) + Hydrogen peroxide + H+ + Nicotinamide adenine dinucleotide - reduced = Coenzyme A + Dodecanoyl-CoA (n-C12:0CoA) + H2O H2O + Nicotinamide adenine dinucleotide + O2 O2
- VMH FAOXC12C10x: Nicotinamide adenine dinucleotide + Coenzyme A + Dodecanoyl-CoA (n-C12:0CoA) + O2 + Water => h + Nicotinamide adenine dinucleotide - reduced + Acetyl-CoA + Decanoyl-CoA (n-C10:0CoA) + Hydrogen peroxide
